Key signaling pathways and cellular interactions of adaptive immune cells in multiple sclerosis
Impact of kynurenine metabolites on B and T cells in multiple sclerosis and allergies. Ivana Stanković Matić, et al. IBRO Neurosci Rep. 2025 Dec;19(NA). PMC12597303, F1

Key signaling pathways and cellular interactions of adaptive immune cells in multiple sclerosis. figure obtained in reactome23

Text mining of the figure suggests these Homo sapiens genes: BCR, CD28, CD80, BRAF, MAP2K1, MAP2, MAPK3, MAPK1, SHC1, SYK, GRB2, MICA, FYN, LCK, ZAP70, NRAS, CD4, CD40
